EC 2.3.2.19: ribostamycin:4-(gamma-L-glutamylamino)-(S)-2-hydroxybutanoyl-[BtrI acyl-carrier protein] 4-(gamma-L-glutamylamino)-(S)-2-hydroxybutanoate transferase (BRENDA)
Reaction: 4-(gamma-L-glutamylamino)-(S)-2-hydroxybutanoyl-[BtrI acyl-carrier protein] + ribostamycin = gamma-L-glutamyl-butirosin B + BtrI acyl-carrier protein
Class: Transferases > Acyltransferases > Aminoacyltransferases
Synonyms: ACP:aminoglycoside acyltransferase, btrH
KEGG pathways: Biosynthesis of secondary metabolites
MetaCyc pathways: butirosin biosynthesis
BRENDA pathways: kanamycin biosynthesis

Protein in Niallia circulans: studied in [Llewellyn 2007]
Substrates and products in Niallia circulans: 4-(gamma-L-glutamylamino)-(S)-2-hydroxylbutanoyl -[BtrI acyl-carrier protein] + neomycin -> gamma-L-glutamyl-neomycin + BtrI acyl-carrier protein [Llewellyn 2007]; 4-(gamma-L-glutamylamino)-(S)-2-hydroxylbutanoyl-[BtrI acyl-carrier protein] + paromomycin -> gamma-L-glutamyl-paromomycin + BtrI acyl-carrier protein [Llewellyn 2007]; 4-(gamma-L-glutamylamino)-(S)-2-hydroxylbutanoyl-[BtrI acyl-carrier protein] + ribostamycin -> gamma-L-glutamyl-butirosin B + BtrI acyl-carrier protein [Llewellyn 2007]; the enzyme does not accept gentamicin C or kanamycin as substrates [Llewellyn 2007]
Subunits in Niallia circulans: x * 35900, calculated from amino acid sequence [Llewellyn 2007]; x * 37916. His-tagged enzyme, LC-electrospray ionization mass spectrometry [Llewellyn 2007]
Molecular weight in Niallia circulans: 35900 Da (x * 35900, calculated from amino acid sequence) [Llewellyn 2007]
Cloning in Niallia circulans: expressed in Escherichia coli BL21(DE3) cells [Llewellyn 2007]
Names used in Niallia circulans: ACP:aminoglycoside acyltransferase [Llewellyn 2007]; btrH [Llewellyn 2007]

Protein in Niallia circulans NR3312: studied in [Llewellyn 2007]
Substrates and products in Niallia circulans NR3312: 4-(gamma-L-glutamylamino)-(S)-2-hydroxylbutanoyl -[BtrI acyl-carrier protein] + neomycin -> gamma-L-glutamyl-neomycin + BtrI acyl-carrier protein [Llewellyn 2007]; 4-(gamma-L-glutamylamino)-(S)-2-hydroxylbutanoyl-[BtrI acyl-carrier protein] + paromomycin -> gamma-L-glutamyl-paromomycin + BtrI acyl-carrier protein [Llewellyn 2007]; 4-(gamma-L-glutamylamino)-(S)-2-hydroxylbutanoyl-[BtrI acyl-carrier protein] + ribostamycin -> gamma-L-glutamyl-butirosin B + BtrI acyl-carrier protein [Llewellyn 2007]; the enzyme does not accept gentamicin C or kanamycin as substrates [Llewellyn 2007]

References:
[Llewellyn 2007] Llewellyn, N.M.; Li, Y.; Spencer, J.B. Biosynthesis of butirosin: transfer and deprotection of the unique amino acid side chain (2007), Chem. Biol., 14, 379-386.